Organism: Haemophilus influenzae (strain ATCC 51907 / DSM 11121 / KW20 / Rd)

Regulator: Bifunctional NAD biosynthesis protein NadR, gene nadR (HI_0763), UniProt P44308, EC 2.7.7.1, 2.7.1.22
  beta-nicotinamide D-ribonucleotide + ATP + H(+) = diphosphate + NAD(+) [RHEA:21360] PMID:12446641
  beta-nicotinamide D-riboside + ATP = beta-nicotinamide D-ribonucleotide + ADP + H(+) [RHEA:14017] PMID:12446641
  Regulation: Feed-back regulated by NAD. At high levels of NAD the RN kinase activity is inhibited.
  Location: Cell membrane; Peripheral membrane protein. Cytoplasm
  Function: This enzyme has two activities: nicotinamide mononucleotide (NMN) adenylyltransferase and ribosylnicotinamide (RN) kinase. The RN kinase activity catalyzes the phosphorylation of RN to form nicotinamide ribonucleotide. The NMN adenylyltransferase activity catalyzes the transfer of the AMP moiety of ATP to nicotinamide ribonucleotide to form NAD(+).

Sub-pathway: NAD(+) from nicotinamide D-ribonucleotide
Step 1 of 1: Bifunctional NAD biosynthesis protein NadR, gene nadR (HI_0763), UniProt P44308, EC 2.7.7.1, 2.7.1.22
  beta-nicotinamide D-ribonucleotide + ATP + H(+) = diphosphate + NAD(+) [RHEA:21360] PMID:12446641
  beta-nicotinamide D-riboside + ATP = beta-nicotinamide D-ribonucleotide + ADP + H(+) [RHEA:14017] PMID:12446641
  Regulation: Feed-back regulated by NAD. At high levels of NAD the RN kinase activity is inhibited.
  Location: Cell membrane; Peripheral membrane protein. Cytoplasm

Pathway: NAD(+) biosynthesis (cofactor biosynthesis) in Haemophilus influenzae (strain ATCC 51907 / DSM 11121 / KW20 / Rd).
